MNXR206889: reaction in the MetaNetX namespace

Reaction: R group 2 Coenzyme A (MNXM1563865) + cholesterol (MNXM726122) = cholesterol ester (MNXM1564119) + CoA (MNXM727276)
Not balanced or not checked.

The same reaction in each source database:
- VMH SOAT12: R group 2 Coenzyme A + cholesterol => Coenzyme A + cholesterol ester
- VMH SOAT12r: cholesterol + R group 2 Coenzyme A => Coenzyme A + cholesterol ester
